# hsa-miR-21-5p (part 2 of 2)

Organism: Homo sapiens
Source: miRTarBase
Content: experimentally tested microRNA to target interactions; genes are those of the organism named

Repressed targets with strong evidence, continued:
- MMP9 (matrix metallopeptidase 9): qRT-PCR, luciferasereporterassay, westernblotting; PMID 33312752
- CEBPB (CCAAT enhancer binding protein beta): Luciferase reporter assay, Western blot; PMID 25327529
- CDK2AP1 (cyclin dependent kinase 2 associated protein 1): Luciferase reporter assay, qRT-PCR, Western blot, Reporter assay (site CTTTGTTCCTTTTCATAAGCTA, CTTTGTTCCTTTTCAGCCCGGC); PMID 21328460
- AKT2 (AKT serine/threonine kinase 2): Western blot;Other; PMID 20048743
- LRP6 (LDL receptor related protein 6): Luciferase reporter assay, qRT-PCR, Western blot; PMID 28337300
- TGFB2 (transforming growth factor beta 2): Luciferase reporter assay (site UUUCAUUAUUAUGACAUAAGCUA); PMID 27388239
- PTEN (phosphatase and tensin homolog): Western blot; Luciferase reporter assay; qRT-PCR, Western blot; Luciferase reporter assay, qRT-PCR, Western blot; qRT-PCR, Luciferase reporter assay, Western blot (site ACUUGUGGCAACAGAUAAGUUU); Luciferase reporter assay, Western blot, Reporter assay;Western blot;Microarray (site AUUGGGGUACAGGAAUGAACCUUCUGUCAACA); GFP reporter assay, Northern blot, qRT-PCR, Western blot, ASO assay; Immunocytochemistry, Luciferase reporter assay, Northern blot, qRT-PCR, Western blot, Microarray, Reporter assay; Northern blot, qRT-PCR, Western blot, Reporter assay; Luciferase reporter assay, qRT-PCR; Immunohistochemistry, qRT-PCR, Western blot; Luciferase reporter assay, Microarray, Northern blot, qRT-PCR, Western blot (site ACUUGUGGCAACAGAUAAGUUU); Luciferase reporter assay, qRT-PCR, Western blot (site ACUUGUGGCAACAGAUAAGUUU, ACUUGUGGCAACAGUAUUCAAUU ); Luciferase reporter assay, Western blot; Luciferase reporter assay (site acuuguggcaacagauaaguuu, acuuguggcaacaguauucaauu); Immunohistochemistry, Luciferase reporter assay, qRT-PCR, Western blot; Luciferase reporter assay (site uacaacuacuauugtaaagcua, uacaacuacuauugtaaucgua); Immunocytochemistry, Luciferase reporter assay, qRT-PCR, Western blot; Flow, Luciferase reporter assay, qRT-PCR, Western blot; Immunohistochemistry, Luciferase reporter assay, qRT-PCR, Western blot (site acuuguggcaacagauaaguuu); qRT-PCR, Western blot (site ACUUGUGGCAACAGAUAAGUUU); Luciferase reporter assay, qRT-PCR, Western blot (site ataacTAACTAACGAGTATTCAAt, auaacUAACUAACGAGAUAAGCUt); Luciferase reporter assay, qRT-PCR, Western blot (site UACAACUACUAUUGTAAAGCUA, UACAACUACUAUUGTAAUCGUA); Luciferase reporter assay, ; Immunofluorescence, Immunohistochemistry, qRT-PCR, Western blot; qRT-PCR, Luciferase reporter assay, Western blot; Flow, qRT-PCR, Western blot; FACS, Luciferase reporter assay, qRT-PCR, Western blot; Luciferase reporter assay (site ACUUGUGGCAACAGAUAAGUUU, ACUUGUGGCAACACUAUUCUAU); Flow, Luciferase reporter assay, qRT-PCR, Western blot (site ACTTGTGGCAACA--GATAAGTTG, ATTGGGGTACAGGAATGAACCTTCTGCAACA); Immunohistochemistry, Luciferase reporter assay, qRT-PCR, Western blot (site ACUUGUGGCAACAGAUAAGUUU); Luciferase reporter assay, Western blot, qRT-PCR (site CAGAUAAG, UAUUCAAU); Flow, Microarray, qRT-PCR, Western blot; Immunohistochemistry, Luciferase reporter assay, qRT-PCR, Western blot (site GAUAAGUUU); Luciferase reporter assay, qRT-PCR, Western blot (site GAUAAGUUU); Flow, Immunohistochemistry, Microarray, qRT-PCR, Western blot; Western blot, Luciferase reporter assay, qRT-PCR, Microarray, immunohistochemistry, GFP reporter assay, Northern blot, ASO assay, Immunocytochemistry, Immunohistochemistry, ELISA, Immunoblot, Other, Reporter assay;Western blot;Microarray, Reporter assay, Flow, , Immunofluorescence, FACS; Western blotting, qRT-PCR; Luciferase reporter assay, Western blotting, qRT-PCR (site ACUUGUGGCAACAGAUAAGUUU); PMID 19672202, 19072831, 19906824, 18850008, 20216554, 20223231, 20048743, 20813833, 19641183, 19253296, 17681183, 16762633 and 60 more
- DOCK5 (dedicator of cytokinesis 5): Immunoblot, Luciferase reporter assay, qRT-PCR; PMID 22158624
- NAV3 (neuron navigator 3): Western blot, Luciferase reporter assay/Microarray; PMID 25579119
- SOD3 (superoxide dismutase 3): Luciferase reporter assay; PMID 22836756
- JAG1 (jagged canonical Notch ligand 1): Flow, Immunoblot, Luciferase reporter assay, Microarray, qRT-PCR; Luciferase reporter assay; PMID 19398721, 22618231
- PFKFB2 (6-phosphofructo-2-kinase/fructose-2,6-biphosphatase 2): Luciferase reporter assay, Western blotting, qRT-PCR (site CGGUCUAGGGUCU-GUAAGCUG); PMID 37864733
- SP1 (Sp1 transcription factor): Luciferase reporter assay, Western blot (site GUAAUGAUGCUGAGGAUAUAAGCUU, AAGACAUUAAGCAGCCUUAAGCUU); PMID 22034194
- TIAM1 (TIAM Rac1 associated GEF 1): Luciferase reporter assay, Microarray, Northern blot, qRT-PCR (site AAUUGAUCAGAAUCCCAAAUAAGCUU, UCUUAUAUAUUUCUUUUAUAAGCUG); Luciferase reporter assay; PMID 20826792, 23442323
- TLR3 (toll like receptor 3): Luciferase reporter assay, Western blot; PMID 25327529
- BMI1 (BMI1 proto-oncogene, polycomb ring finger): ChIP-seq, Immunofluorescence, Immunohistochemistry, Luciferase reporter assay, qRT-PCR, Western blot; PMID 27644439
- CADM1 (cell adhesion molecule 1): Luciferase reporter assay; PMID 27055844
- RECK (reversion inducing cysteine rich protein with kazal motifs): Luciferase reporter assay, qRT-PCR, Western blot (site GUCUCACAGUUUGAAAUAAGCCUA, GUCUCACAGUUUGAAGCCGCGAG); qRT-PCR, Luciferase reporter assay, Western blot, Reporter assay;Western blot;Other (site GUUUCACAGUUUGAAAUAAGCUA, GUUUCACAGUUUGAACGGGAUGC); Western blot, qRT-PCR, Luciferase reporter assay, Reporter assay;Western blot;qRT-PCR;Microarray (site GUCUCACAGUUUGAAAUAAGCUA, GUCUCACAGUUGAAAUAAGCUA); Western blot, qRT-PCR, Luciferase reporter assay (site AGUUUCACAGUUUGAAAUAAGCUA); Luciferase reporter assay; Luciferase reporter assay, Western blot; qRT-PCR, Western blot (site GUUUCACAGUUUGAAAUAAGCUA); Immunofluorescence, Immunohistochemistry, qRT-PCR, Western blot; qRT-PCR, Western blot; Luciferase reporter assay, qRT-PCR, Western blot, Other, Reporter assay;Western blot;Other, Reporter assay;Western blot;qRT-PCR;Microarray, Immunofluorescence, Immunohistochemistry; PMID 20480266, 18794849, 18591254, 20154725, 22630347, 23504349, 24594117, 23811941, 23708209, 26741162, 19135980, 19935707
- ICOSLG (inducible T cell costimulator ligand): Luciferase reporter assay, Western blot; PMID 25327529
- TGFBR2 (transforming growth factor beta receptor 2): qRT-PCR, Western blot; qRT-PCR, Luciferase reporter assay, Western blot, Reporter assay (site UGACAUUGUCAUAGGAUAAGCUG, UGACAUUGUCUUAGGAAAUGGUG); Luciferase reporter assay, qRT-PCR, Western blot (site UGACAUUGUCAUAGGAUAAGCUG); Luciferase reporter assay, Western blot (site TGACATTGTCATAGGATAAGCTG); Immunofluorescence, Luciferase reporter assay, qRT-PCR, Western blot; Luciferase reporter assay (site UGACAUUGUCAUAGG-AUAAGCUG); PMID 19906824, 19816956, 18829576, 22072622, 24037531, 27388239
- CDIP1 (cell death inducing p53 target 1): Luciferase reporter assay, Western blotting, Immunohistochemistry (IHC), RNA-seq, qRT-PCR, Flow cytometry; PMID 33391474
- CASC2 (cancer susceptibility 2): qRT-PCR, Luciferase reporter assay, Immunoprecipitaion, Western blot (site uuGACAUCUAAAC--AUAAGCUg); PMID 25446261
- PIAS3 (protein inhibitor of activated STAT 3): Luciferase reporter assay (site UUUCUUAUUCCCCCCUAAGCUU, UUUCUUAUUCCCCCCUCCUAUU); ELISA, qRT-PCR, Western blot; PMID 22316494, 23998932
- GAS5 (growth arrest specific 5): qRT-PCR, Western blot (site ACAGGCAUUAGACAGAAAGCUG); PMID 23933812
- TCF21 (transcription factor 21): Luciferase reporter assay; PMID 23206776
- REST (RE1 silencing transcription factor): Luciferase reporter assay; PMID 19242418
- FASLG (Fas ligand): Luciferase reporter assay, Western blot; Luciferase reporter assay, qRT-PCR, Western blot (site agacuagaggcuugcauaauaagcua, agacuagaggcuugcauaaauucgua); Reporter assay;Western blot;Other; Luciferase reporter assay, qRT-PCR, Western blot (site UUGCAUAAUAAGCUAAAGAGG, UUGCAUAAUCGAUCAAAGAGG); Luciferase reporter assay (site ggctCATTTGACTGATAAGCTA); PMID 21820586, 23177026, 20371612, 23504349, 24821435, 25118289
- SMAD7 (SMAD family member 7): qRT-PCR, Western blot; Immunocytochemistry, Immunofluorescence, Immunohistochemistry, Luciferase reporter assay, Western blot (site CUCCCAUCCUGUGUGUUAAGCUC); Luciferase reporter assay (site UAAGCU, GCGCGA); Luciferase reporter assay, Western blot (site AGACUAUUCGAU); qRT-PCR, Western blot, Immunocytochemistry, Immunofluorescence, Immunohistochemistry, Luciferase reporter assay (site UGUUUAGACUUUAACAUAAGCUA); qRT-PCR, Western blot, Immunocytochemistry, Immunofluorescence, Immunohistochemistry, Luciferase reporter assay; PMID 23292313, 24887517, 28192117, 26575121, 34254453, 25642768, 26968995; Luciferase reporter assay, qRT-PCR, Western blot; PMID 26968995
- TAP1 (transporter 1, ATP binding cassette subfamily B member): Luciferase reporter assay, Western blot; PMID 25327529
- TP63 (tumor protein p63): Luciferase reporter assay, qRT-PCR, Western blot (site GGGCUGUCAUUGCACAUAAGCUU); Luciferase reporter assay, qRT-PCR, Western blot, Other; PMID 18829576, 11829576
- PIK3R1 (phosphoinositide-3-kinase regulatory subunit 1): Luciferase reporter assay, qRT-PCR, Western blot (site UAAAUGUACCUUCAGAAUAAGCUU, UGUUGGGCAGUGCCUGAUAAGCUU); PMID 26676464
- CDC25A (cell division cycle 25A): Luciferase reporter assay; Luciferase reporter assay, Western blot (site GCUUGGCUGCCUGACAUAAGCUA, GCUUGGCUGCCUGACUAUUCGAA); PMID 23496142, 25378484
- PPARA (peroxisome proliferator activated receptor alpha): Luciferase reporter assay, Flow, Immunoprecipitaion, In situ hybridization, qRT-PCR, Western blot (site aaaaaaaucuguuagauaagcua, ccgcucuggacugucauaagcua); Immunofluorescence, Immunohistochemistry, Immunoprecipitaion, Luciferase reporter assay, qRT-PCR, Western blot (site aaAAAAUCUGUUAGAUAAGCUa, cgcucuggACUGUCAUAAGCUa); qRT-PCR, Western blot; Luciferase reporter assay, Western blotting, qRT-PCR; PMID 21636785, 24012640, 26338827, 38189395
- DNM1L (dynamin 1L): Luciferase reporter assay, qRT-PCR, Western blot (site UGCAUGUACUAUAUAAGCUGAUCUGGCU, UGCAUGUACUAUCGCCUAGGAUCUGGCU); PMID 28347692
- CARMN (cardiac mesoderm enhancer-associated non-coding RNA): Luciferase reporter assay, qRT-PCR (site GCAGCCAGCCGCACCAGAGCCTGG//GTAGCTCAGGAAGAGAGAAGTTGT); PMID 37273106
- SMN1 (survival of motor neuron 1, telomeric): Luciferase reporter assay, Western blot (site AUAAGCUA); PMID 23657402
- FZD6 (frizzled class receptor 6): Luciferase reporter assay, qRT-PCR, Western blot; PMID 27347343
- MARCKS (myristoylated alanine rich protein kinase C substrate): Luciferase reporter assay, Western blot (site GAACTACAAGTTGTATAGGCTT, GAACTACAACAAGTAATGCGTT); PMID 19302977
- PPIF (peptidylprolyl isomerase F): Luciferase reporter assay, qRT-PCR (site UUUUGCCAUGGUCAUAAGCUU); PMID 18829576
- CCR7 (C-C motif chemokine receptor 7): HITS-CLIP, luciferasereporterassay, westernblotting, qrt-pcr (site AAAAAGACAGGGCUGAUAAGCUA); PMID 31813289
- SMARCA4 (SWI/SNF related BAF chromatin remodeling complex subunit ATPase 4): Luciferase reporter assay, qRT-PCR, Western blot (site UAUUUAUACAGCAGAGAAGCUG, UAUUUAUACAGCAGAGCCUAGG); PMID 21317927
- PTPN14 (protein tyrosine phosphatase non-receptor type 14): Immunohistochemistry, Luciferase reporter assay, qRT-PCR, Western blot (site AUAAGCUU); PMID 25803229
- BCL10 (BCL10 immune signaling adaptor): Luciferase reporter assay, Western blot; PMID 25327529
- FOXO1 (forkhead box O1): Luciferase reporter assay, qRT-PCR, Western blot; PMID 25909227
- IGF1R (insulin like growth factor 1 receptor): Luciferase reporter assay; PMID 24161401
- NFIA (nuclear factor I A): Flow, Western blot; PMID 24980967
- TRAF7 (TNF receptor associated factor 7): In situ hybridization, Luciferase reporter assay, Northern blot, qRT-PCR, Western blot; PMID 26080425
- SOX6 (SRY-box transcription factor 6): Luciferase reporter assay, Western blotting, qRT-PCR; PMID 32757994
- MYD88 (MYD88 innate immune signal transduction adaptor): Chip, ELISA, Flow cytometry, Luciferase reporter assay, QRTPCR, Western blot; PMID 23633945
- SERPINI1 (serpin family I member 1): Flow, Immunohistochemistry, Luciferase reporter assay, Microarray, qRT-PCR, Western blot; PMID 22464652
- STUB1 (STIP1 homology and U-box containing protein 1): qRT-PCR, Western blot; PMID 26841045
- CASP8 (caspase 8): In situ hybridization, Luciferase reporter assay, Northern blot, qRT-PCR, Western blot; PMID 26080425
- DOCK4 (dedicator of cytokinesis 4): Immunoblot, Luciferase reporter assay, qRT-PCR; PMID 22158624

Tested and not found to be a functional target (4):
- PTX3 (pentraxin 3): Luciferase reporter assay; PMID 21131358
- NCOA3 (nuclear receptor coactivator 3): Luciferase reporter assay; PMID 19528081
- CCR1 (C-C motif chemokine receptor 1): Luciferase reporter assay; PMID 21131358
- TNFAIP3 (TNF alpha induced protein 3): Luciferase reporter assay; PMID 21131358

Weak evidence from CLASH, PMID 23622248 (2):
OTUD1, TMEM147

Weak evidence from ChIP-seq, PMID 21081469 (1):
- NFKB1 (nuclear factor kappa B subunit 1)

Weak evidence from ChIP-seq, PMID 23726431 (1):
HIF1A

Weak evidence from HITS-CLIP, PMID 19536157 (2):
- ATF7IP (activating transcription factor 7 interacting protein)
- KLK2 (kallikrein related peptidase 2)

Weak evidence from HITS-CLIP, PMID 22473208 (27):
BNIP2, WSB1, NAA50, HIC2, MED9, SET, SPPL3, SEPTIN2, BCL7A, NSUN2, CENPQ, ATXN10, AP1AR, DNAJC16, GK5, DICER1, CCL1, ITGB8, RNF103, SGTB, FGFRL1, KRIT1, EPM2AIP1, RNF111, EDRF1,
BTN3A3, ZCCHC3

Weak evidence from HITS-CLIP, PMID 23313552 (2):
C8orf17, PLEKHA8

Weak evidence from HITS-CLIP, PMID 23824327 (4):
- FGF12 (fibroblast growth factor 12)
- PER2 (period circadian regulator 2)
- SPRY4 (sprouty RTK signaling antagonist 4)
- TCEANC2 (transcription elongation factor A N-terminal and central domain containing 2)

Weak evidence from Microarray, PMID 17072344 (1):
- MGA (MAX dimerization protein MGA)

Weak evidence from Microarray, PMID 17363372 (1):
- RDH11 (retinol dehydrogenase 11)

Weak evidence from Microarray, PMID 18372920 (1):
DCP1A

Weak evidence from Microarray, PMID 18591254 (342):
ABCD3, ACTR2, ADGRG2, ADNP, AFTPH, AGGF1, AGO4, AHSA2P, ALMS1, ANKRD28, AP3M1, APC, APOLD1, APPL1, ARHGAP21, ARHGEF12, ARID4A, ARMCX3, ASRGL1, ATAD2B, ATF2, ATP11B, ATP2B4, ATRX, B3GALNT1,
B3GNT5, BAZ1B, BCAT1, BOC, BRCA1, BTBD3, BTBD7, CALD1, CAPRIN1, CCDC14, CCDC34, CCNG1, CCT6A2P, CD47, CDK19, CEMIP2, CEP152, CEP97, CERS6, CKAP5, CLCN5, CLIP4, CLOCK, CNTRL, COBLL1,
COL5A2, CPEB3, CRYBG1, CSNK1A1, CYBRD1, CYP4V2, DAAM1, DCAF10, DDHD2, DDR2, DDX3X, DDX46, DLG1, DMD, DMTF1, DNAAF9, DOCK10, DSE, DTX3L, DUSP8, DYNC1LI2, EDIL3, EIF4EBP2, EIF5, ELOVL4,
ELOVL7, ENAH, EPHA4, EPM2A, ESYT2, ETNK1, EXOC5, EXOC8, FAM20B, FAM217B, FAM3C, FANCI, FAXDC2, FBXL17, FBXL2, FBXO3, FIGN, FKBP5, FMR1, FNBP1, FOXN3, FUBP1, GAPVD1, GID4, GLG1,
GNAQ, GNE, GOLGA4, GPAM, GPD1L, GPD2, GTF2A1, GTF2I, HAPLN1, HECTD1, HERPUD2, HMGB3, HNRNPH1, HOXA9, HPS5, HYCC2, IREB2, ITPRID2, ITSN2, IVNS1ABP, JADE1, JADE3, JPH1, KBTBD6, KBTBD7,
KIFAP3, KLF5, KLHL15, KLHL24, KLHL27, KLHL42, KNL1, LAMP2, LARS1, LATS1, LCORL, LDAH, LIFR, LIMCH1, LIN7C, LMBR1, LNPK, LONRF2, LPGAT1, LRRC57, LYRM7, MALT1, MAP3K1, MAP3K2, MDM4,
MEF2A, MEGF9, MEIS1, MGAT4A, MIB1, MKNK2, MOAP1, MON2, MOXD1, MRAP2, MRPS10, MTMR12, MTMR9, MTPN, MUC1, MYCBP2, MYEF2, MYO9A, NAA30, NBEA, NEK1, NETO2, NFAT5, NIN, NIPBL,
NR2C2, NSD2, NT5C2, NUBPL, OLR1, OSBPL1A, OSBPL3, OSR1, PAG1, PALLD, PALS1, PAN3, PARP1, PARP9, PBRM1, PBX1, PDGFD, PER3, PGRMC2, PHACTR2, PHF20, PHF20L1, PHIP, PHTF1, PIGN,
PIGX, PIK3C2A, PKD2, PKNOX1, PLD1, PLEKHA1, PLPP1, PM20D2, POLR3B, PPFIA4, PREPL, PRICKLE2, PRKAB2, PRKCE, PROSER1, PRRC1, PTAR1, PTBP3, PTGFR, PTGR3, PTK2, PTPDC1, PTPN3, PURA, PURB,
RAB11FIP2, RAB22A, RAB6A, RAB6C, RABGAP1, RAI14, RALGPS2, RAPGEF6, RAPH1, RASEF, RASGRP3, RB1, RESF1, REV1, REV3L, RHOQ, RMND5A, RP2, RPS6KA3, RRAGC, RSF1, RSPRY1, RUFY3, SACM1L, SAMD5,
SAR1A, SASH1, SCAF11, SCRN1, SEC63, SEMA5A, SERAC1, SESN1, SESTD1, SFXN1, SGCB, SKP2, SLAIN2, SLC17A5, SLC26A2, SLC31A1, SLC5A3, SLC9A6, SLMAP, SMC1A, SNRK, SNRNP48, SNX30, SOCS4, SOCS5,
SOWAHC, SPG11, SPIN1, SPTLC3, SREK1, SRPK2, SRSF11, ST6GAL1, STRBP, SUZ12, SYNE2, TAF1, TAF5, TBL1XR1, TENT5A, TESK2, TET1, TGFB1, THOC2, TLCD4, TLR4, TMX4, TNPO1, TNRC6B, TNS3,
TOP2A, TPRG1L, TRAPPC2, TRIM2, TRIM33, TRIM38, TRIM59, TRPM7, TSHZ3, TSNAX, TUBGCP5, TXLNGY, UBR3, UBR5, UGGT1, USP34, USP47, USP7, UTRN, VPS13A, VPS26A, VPS36, VPS54, WDR7, WNK1,
WNT5A, YME1L1, ZBTB20, ZBTB38, ZBTB47, ZBTB8A, ZFYVE16, ZMYM2, ZNF207, ZNF217, ZNF292, ZNF326, ZNF532, ZNF587, ZNF667, ZRANB1, ZYG11B

Weak evidence from Microarray, PMID 19242418 (1):
AKAP9

Weak evidence from Microarray, PMID 19253296 (3):
- TTC33 (tetratricopeptide repeat domain 33)
- AUTS2 (activator of transcription and developmental regulator AUTS2)
- VASH2 (vasohibin 2)

Weak evidence from Microarray, PMID 19342589 (1):
- CORO2A (coronin 2A)

Weak evidence from Microarray, PMID 19398721 (1):
NSD3

Weak evidence from Microarray, PMID 20048743 (5):
FAS, STXBP5, RNF11, BDH2, DCAF8

Weak evidence from Microarray, PMID 20371350 (6):
- FERMT2 (FERM domain containing kindlin 2)
- FILIP1L (filamin A interacting protein 1 like)
- KAT6A (lysine acetyltransferase 6A)
- NKTR (natural killer cell triggering receptor)
- SLK (STE20 like kinase)
- TNFRSF11B (TNF receptor superfamily member 11b)

Weak evidence from Microarray, PMID 21544242 (1):
- WNK3 (WNK lysine deficient protein kinase 3)

Weak evidence from Microarray, qRT-PCR, PMID 22815788 (4):
HIPK3, SECISBP2L, RFFL, TOR1AIP2

Weak evidence from Northern blot, qRT-PCR, ChIP, PMID 19528081 (2):
E2F2, MYC

Weak evidence from PAR-CLIP, PMID 21572407 (3):
- E2F3 (E2F transcription factor 3)
- TMEM170A (transmembrane protein 170A)
- RNF6 (ring finger protein 6)

Weak evidence from PAR-CLIP, PMID 22012620 (5):
- FRS2 (fibroblast growth factor receptor substrate 2)
- GP5 (glycoprotein V platelet)
- IKBKE-AS1 (IKBKE antisense RNA 1)
- ORC4 (origin recognition complex subunit 4)
- PATE2 (prostate and testis expressed 2)

Weak evidence from PAR-CLIP, PMID 22100165 (2):
ERP44, PLEKHA2

Weak evidence from PAR-CLIP, PMID 23446348 (8):
- COX20 (cytochrome c oxidase assembly factor COX20)
- DDX55 (DEAD-box helicase 55)
- EIF1AX (eukaryotic translation initiation factor 1A X-linked)
- FBXL13 (F-box and leucine rich repeat protein 13)
- PURG (purine rich element binding protein G)
- RPRD2 (regulation of nuclear pre-mRNA domain containing 2)
- UQCRB (ubiquinol-cytochrome c reductase binding protein)
- ZNF460 (zinc finger protein 460)

Weak evidence from PAR-CLIP, PMID 23592263 (6):
CCDC9B, PITHD1, TIMCC, RNF185, FOXN2, SETD1B

Weak evidence from PAR-CLIP, PMID 26701625 (2):
PRR14L DCAF11

Weak evidence from PAR-CLIP, PMID 27292025 (2):
FDXACB1 KANSL3

Weak evidence from Quantitative proteomic approach, PMID 19253296 (5):
EIF2S1, PDHA2, PYM1, SPATS2L, WFS1

Weak evidence from Sequencing, PAR-CLIP, PMID 20371350 (2):
GRPEL2, AGO2

Weak evidence from Sequencing, PMID 20371350 (21):
ACBD5, ATMIN, ECI2, GLCCI1, GNB4, GXYLT2, HS3ST3B1, KLF9, MBNL1, MORC3, NCSTN, NUFIP2, PELI1, PPM1L, PRPF39, SGK3, SMNDC1, STAG2, TMEM245, ZNF35, ZNF367

Weak evidence from qRT-PCR, PMID 19435867 (1):
- MMP2 (matrix metallopeptidase 2)

Weak evidence from qRT-PCR, PMID 20584986 (1):
ELAVL4

Weak evidence from qRT-PCR, PMID 24889251 (1):
- CXCL10 (C-X-C motif chemokine ligand 10)

Weak evidence from qRT-PCR, PMID 26383248 (1):
FOXP3
